L-pyroglutamyl-L-histidyl-3,3-dimethylprolinamide
Rattus norvegicus, Comparative Toxicogenomics Database, MeSH C027979

L-pyroglutamyl-L-histidyl-3,3-dimethylprolinamide results in increased expression of mRNA:
- Ins2 (PMID 16179412)

Interactions in context:
- CALCA protein modified form affects the susceptibility to [lafutidine co-treated with L-pyroglutamyl-L-histidyl-3,3-dimethylprolinamide] (PMID 12542603)
- Atropine inhibits the reaction [[Pentobarbital co-treated with L-pyroglutamyl-L-histidyl-3,3-dimethylprolinamide] results in increased expression of GHRL protein] (PMID 16959836)
- [Pentobarbital co-treated with L-pyroglutamyl-L-histidyl-3,3-dimethylprolinamide] results in increased expression of GHRL protein (PMID 16959836)
